# PtdIns(3,5)P2 regulatory complex
Organism: Homo sapiens
Complex Portal accession: CPX-26396
Also called: PIKfyve-ArPIkfyve-Sac3 complex; PAS complex; PIKFYVE lipid kinase complex
Assembly: Heteroheptamer

Regulates both the synthesis, from phosphatidylinositol 3-phosphate (PI3P), and turnover of the low abundance, signaling lipid phosphatidylinositol 3,5-bisphosphate (PtdIns(3,5)P2; CHEBI:16851). Primarily localized at endosomal membranes with PtdIns(3,5)P2 regulating the activity of ion channels. FIG4 is active as both a lipid phosphatase and also as a serine phosphatase that acts on PIKFYVE to increase its lipid kinase activity. PIKFYVE autophosphorylation represses its lipid kinase activity and stimulates FIG4 lipid phosphatase activity.

Properties: VAC14 pentamerizes into a star-shaped structure, which can bind a single copy each of PIKFYVE and FIG4. FIG4 binds at the end of two VAC14 arms resulting in a conformational change in the VAC14 subunit that alters the affinity towards PIKFYVE.

Gene Ontology: PAS complex (GO:0070772); 1-phosphatidyl-1D-myo-inositol 3,5-bisphosphate metabolic process (GO:1903100); 1-phosphatidylinositol-3-phosphate 5-kinase activity (GO:0000285); endosome membrane (GO:0010008); phosphatidylinositol-3,5-bisphosphate 5-phosphatase activity (GO:0043813)

Components:
1. VAC14 (Protein VAC14 homolog, UniProt Q08AM6), 5 copies
2. FIG4 (Polyphosphoinositide phosphatase, UniProt Q92562), 1 copy
3. PIKFYVE (1-phosphatidylinositol 3-phosphate 5-kinase, UniProt Q9Y2I7), 1 copy

EC: 2.7.1.150, 3.1.3
Rhea reactions: RHEA:13609, RHEA:32955
PDB structures: 7K1Y
EMDB maps: EMD-22634
Evidence: biological system reconstruction evidence based on inference from background scientific knowledge used in manual assertion (ECO:0005547)
References: PMID 33098764, PMID 18950639